AMP biosynthesis via de novo pathway in Ruthia magnifica subsp. Calyptogena magnifica

Class: Purine metabolism

Sub-pathway: AMP from IMP
Step 1 of 2: Adenylosuccinate synthetase, gene purA (Rmag_0531), UniProt A1AWH8, EC 6.3.4.4
  IMP + L-aspartate + GTP = N(6)-(1,2-dicarboxyethyl)-AMP + GDP + phosphate + 2 H(+) [RHEA:15753]
  Cofactors: Mg(2+)
  Location: Cytoplasm
  Function: Plays an important role in the de novo pathway of purine nucleotide biosynthesis. Catalyzes the first committed step in the biosynthesis of AMP from IMP.
  Evidence for the pathway: by sequence model
